EC 1.8.5.6: sulfite dehydrogenase (quinone)

Reaction catalysed:
- a quinone + sulfite + H2O = a quinol + sulfate
Comments:
- This membrane-bound bacterial enzyme catalyzes the direct oxidation of sulfite to sulfate in the cytoplasm.
- Characterized from the bacteria Ruegeria pomeroyi and Allochromatium vinosum. cf. EC 1.8.2.1.
Class: Oxidoreductases (EC 1.-.-.-) > Acting on a sulfur group of donors (EC 1.8.-.-) > With a quinone or similar compound as acceptor (EC 1.8.5.-)
Rhea reactions: a quinone + sulfite + H2O = a quinol + sulfate (RHEA:50760)
Cofactors recorded on its proteins: [4Fe-4S] cluster (1), Mo-bis(molybdopterin guanine dinucleotide) (1)

Swiss-Prot proteins (1 in 1 organisms):
- Allochromatium vinosum (strain ATCC 17899 / DSM 180 / NBRC 103801 / NCIMB 10441 / D) (Chromatium vinosum): soeA (D3RNN8)
